Reaction: S-Adenosyl-L-methionine + Selenomethionine <-> S-Adenosyl-L-homocysteine + Se-Methyl-L-selenomethionine (SABIO-RK)